Pathway figure: PPCSE induces HO-1 expression through PDGFR/PI3K/Akt cascade in a PC-PLC/PKCD/NADPH oxidase/ROS-dependent manner in bEnd.3 cells
Paper: Cigarette smoke extract upregulates heme oxygenase-1 via PKC/NADPH oxidase/ROS/PDGFR/PI3K/Akt pathway in mouse brain endothelial cells. Ruey-Horng Shih, et al. J Neuroinflammation. 2011;8:104-104. PMC3173343, F7
Possible Homo sapiens genes, matched automatically to the figure's text: DECR1, AKT1, AKT2, AKT3, PIK3CA, PIK3CB, PIK3CD, PIK3CG, PIK3R3, PIK3R4, PIK3R5, PIK3R6, PIK3R1, PIK3R2, HMOX1

Caption: PPCSE induces HO-1 expression through PDGFR/PI3K/Akt cascade in a PC-PLC/PKCδ/NADPH oxidase/ROS-dependent manner in bEnd.3 cells. Schematic diagram illustrating the proposed signaling pathway involved in PPCSE-induced HO-1 expression in bEnd.3 cells. PPCSE-induced HO-1 expression is mediated by PC-PLC/PKCδ/NADPH oxidase/ROS-dependent PDGFR/PI3K/Akt cascade.
